A KEGG ortholog group

## Pathways
  Biofilm formation - Vibrio cholerae (map05111)

## Modules
  Vibrio cholerae pathogenicity signature, toxin coregulated pilus (M00852)

## Functional classification
  KEGG Orthology (KO) > Brite Hierarchies > Protein families: signaling and cellular processes > Secretion system
  Secretion system > Type II secretion system > Toxin co-regulated pilus biosynthesis protein

This ortholog is toxin coregulated pilus biosynthesis protein S.
KEGG ortholog K10964
Symbol: tcpS

## References
  Ogierman MA and Manning PA. TCP pilus biosynthesis in Vibrio cholerae O1: gene sequence of tcpC encoding an outer membrane lipoprotein. FEMS Microbiol Lett 76:179-84 (1992) PMID:1358749
